Reaction: (2R,5R)-isopulegone (MNXM2880) = (R)-pulegone (MNXM727904)
Mass and charge balanced.

The same reaction in each source database:
- KEGG: (+)-cis-Isopulegone <=> Pulegone
- MetaCyc: (+)-cis-isopulegone <=> (+)-pulegone
- ModelSEED: (+)-cis-Isopulegone = Pulegone

Names: (+)-cis-isopulegone isomerase; (+)-cis-Isopulegone isomerase; R06418
EC numbers: 5.3.3
Source identifiers: KEGG R06418, MetaCyc RXN-5162, ModelSEED rxn04280
MetaNetX MNXR110234
